CCNA2: innate immunity interactions
Curated in InnateDB. Organism: Homo sapiens.

- CCNA2 interacts with BIRC2 (transcriptional regulation; CCNA2 dna). chromatin immunoprecipitation assay, epithelial cell, cervical cancer cell line, PMID 21653699
- CCNA2 interacts with CUL1 (physical association). coimmunoprecipitation, kidney cell line, PMID 9736735; affinity chromatography technology, PMID 21145461
- CCNA2 interacts with E2F1 (physical association; CCNA2 dna). chromatin immunoprecipitation assay, epithelial cell, cervical cancer cell line, PMID 21653699
- Complex of 37 interactors (physical association). anti tag coimmunoprecipitation, epithelial cell, embryonic kidney cell line, PMID 21903422
- EP300 interacts with CCNA2 (physical association; CCNA2 dna). chromatin immunoprecipitation assays, T cell, T-lymphocyte cell line, PMID 15286281
- SKP2 interacts with CCNA2 (physical association). coimmunoprecipitation, kidney cell line, PMID 15355997; affinity chromatography technology, PMID 20160477; affinity chromatography technology, PMID 18604603; affinity chromatography technology, PMID 15355997; affinity chromatography technology, PMID 7553852
- TSC2 interacts with CCNA2 (physical association). coimmunoprecipitation, carcinoma cell line, PMID 11444800